A compound

[Properties]
  Formula: C15H12O3
  Exact mass: 240.0786
  Mol weight: 240.25

[Reactions]
  (2S)-Flavanone + 2-Oxoglutarate + Oxygen <=> this compound + Succinate + CO2 (R07329, EC 1.14.11.9)
  (2R,3S,4S)-Leucoanthocyanidin + NADP+ <=> this compound + NADPH + H+ (R11500, EC 1.1.1.219)

Name of this compound: (2R,3R)-Dihydroflavonol
KEGG compound C21417

[Comment]
  Generic compound in reaction hierarchy

[Cross-references]
  PubChem: 328082960
  ChEBI: 138188
